MNXR178584: RXN4KF-53.c

Reaction: 3beta-Hydroxy-9beta-pimara-7,15-dien-19,6beta-olide (MNXM1368804) = 9beta-hydroxy-pimara-7,15-diene (MNXM489760)
Not balanced or not checked.
Compounds:
- 3beta-Hydroxy-9beta-pimara-7,15-dien-19,6beta-olide (MNXM1368804; seedM:cpd28871)
- 9beta-hydroxy-pimara-7,15-diene (MNXM489760; seedM:cpd28881)
EC numbers: 1.14.14.1 (unspecific monooxygenase)

The same reaction in each source database:
- ModelSEED rxn28867 (RXN4KF-53.c): 9beta-hydroxy-pimara-7,15-diene = 3beta-Hydroxy-9beta-pimara-7,15-dien-19,6beta-olide
